Pathway: malonyl-CoA biosynthesis
Organism: Streptococcus thermophilus (strain CNRZ 1066)

Class: Lipid metabolism

Sub-pathway: malonyl-CoA from acetyl-CoA
Step 1 of 1: Acetyl-coenzyme A carboxylase carboxyl transferase subunit alpha, gene accA (str0393), UniProt Q5M174, EC 2.1.3.15
  N(6)-carboxybiotinyl-L-lysyl-[protein] + acetyl-CoA = N(6)-biotinyl-L-lysyl-[protein] + malonyl-CoA [RHEA:54728]
  Location: Cytoplasm
  Evidence for the pathway: by sequence model
Step 1 of 1: Acetyl-coenzyme A carboxylase carboxyl transferase subunit beta, gene accD (str0392), UniProt Q5M175, EC 2.1.3.15
  N(6)-carboxybiotinyl-L-lysyl-[protein] + acetyl-CoA = N(6)-biotinyl-L-lysyl-[protein] + malonyl-CoA [RHEA:54728]
  Cofactors: Zn(2+)
  Location: Cytoplasm
  Function: Component of the acetyl coenzyme A carboxylase (ACC) complex. Biotin carboxylase (BC) catalyzes the carboxylation of biotin on its carrier protein (BCCP) and then the CO(2) group is transferred by the transcarboxylase to acetyl-CoA to form malonyl-CoA.
  Evidence for the pathway: by sequence model
